# 4-Fluorocyclohexadiene-cis,cis-1,2-diol-1-carboxylate
KEGG compound C16480

Properties:
Formula: C7H7FO4
Exact mass: 174.0328
Mol weight: 174.13

Reactions:
4-Fluorobenzoate + NADH + H+ + Oxygen <=> 4-Fluorocyclohexadiene-cis,cis-1,2-diol-1-carboxylate + NAD+ (R08110, EC 1.14.12.10)
4-Fluorocyclohexadiene-cis,cis-1,2-diol-1-carboxylate + NAD+ <=> 4-Fluorocatechol + NADH + CO2 + H+ (R08113, EC 1.3.1.25)

Pathways:
Fluorobenzoate degradation (map00364)
Metabolic pathways (map01100)
Microbial metabolism in diverse environments (map01120)
Degradation of aromatic compounds (map01220)

Cross-references:
PubChem: 47205776
ChEBI: 80522
J-GLOBAL: J2.802.686B
